Curated chemical-gene interactions, Comparative Toxicogenomics Database (part 1 of 4)
Organism: Mus musculus

The compound deficiency results in increased expression of mRNA:
- Agr2, Anxa10, Bpifb1, Cfi, Clasp1, Clic6, Crisp1, Ctse, Defb3, Dmbt1, F5, Fam162a, Gabrp, Krt19, Krt6a, Krt8, Slc60a1, Muc1, Pigr, Ppbp, Prkg2, Prr9, Rbm25, Rnase2b, S100a8, S100a9, Scd2, Spp1, Sprr2f, Sprr2h, Srpk2, Tff2 (PMID 20857495)
- Ccl2, Hmox1, Icam1, Il6 (PMID 30635848)
- Lck, Rad23b, Rpsa (PMID 11739864)
- Lmo4, Stat3 (PMID 31505237)
- Cyp4a10 (PMID 24155903)
- Slc39a10 (PMID 21738690)
- Slc39a4 (PMID 12801924)
- Tfrc (PMID 18073202)

The compound deficiency results in decreased expression of mRNA:
- Abca9, Akt3, Aldh1a2, Angpt1, Ces1d, Crispld2, Cxcl12, Cys1, Ehd3, Fmo2, Klf9, Lpl, Ms4a6b, Myh1, Nrp1, Penk, Slit3, Thrsp, Tmem204, Zdhhc14 (PMID 20857495)
- Acaca, Acsl1, Cd36, Cxcl10, Fas, Gpam, Il1b, Ppara (PMID 24155903)
- Mt1, Slc39a4 (PMID 12514265)
- Hoxc10 (PMID 12561611)
- Mcl1 (PMID 11739864)
- Slc11a2 (PMID 18073202)

The compound results in increased expression of mRNA:
- Bdnf, Plat, Plg (PMID 21615740)
- Rassf1, Stat3, Zfp382 (PMID 31505237)
- Fasl, Trp53 (PMID 11864783)
- Fos, Zfp36 (PMID 7860645)
- Mt1, Mt2 (PMID 10605938)
- Mtf1, Slc39a13 (PMID 22228435)
- Slc30a1, Slc30a2 (PMID 20133611)
- Slc30a7, Slc39a7 (PMID 17085522)
- Egr1 (PMID 10428039)
- Hmox1 (PMID 10473555)
- Lmo2 (PMID 7544155)
- Mt3 (PMID 8917669)
- Slc40a1 (PMID 20688958)
- Zfand2a (PMID 11525245)

The compound deficiency results in increased expression of protein:
- Cyp2e1, Fas, Ncf1, Tnfrsf1a, Txn1 (PMID 24155903)
- Esr1, Slc30a2, Slc39a6 (PMID 25088245)
- Bax, Bdnf (PMID 20101602)
- FTL, Tfrc (PMID 18073202)
- Cacna1h (PMID 29129814)
- Dld (PMID 9573368)
- Krt14 (PMID 12517797)
- Lck (PMID 11739864)
- Slc39a10 (PMID 18936201)
- Slc39a4 (PMID 18020946)

The compound results in increased expression of protein:
- Fasl, Trp53 (PMID 11864783)
- Cdkn1a (PMID 31505237)
- Egr1 (PMID 10428039)
- Fos (PMID 7860645)
- Ins1 (PMID 24694605)
- Mt1 (PMID 16987576)
- Mtf1 (PMID 22228435)
- Plg (PMID 21615740)
- Slc39a5 (PMID 18020946)

The compound results in decreased expression of mRNA:
- Slc39a6, Slc39a7, Slc39a8 (PMID 17085522)
- Dspp, Nfic (PMID 22228435)
- Casp3 (PMID 27033740)
- Slc39a10 (PMID 21738690)
- Slc39a4 (PMID 12801924)
- Slc5a1 (PMID 9512726)

The compound deficiency affects the expression of mRNA:
- Acox1, Apob, Cpt1a, Fabp1, Hnf1a, Lipc, Mttp, Scd1 (PMID 24155903)

The compound deficiency results in decreased expression of protein:
- Acta2, Lep (PMID 25088245)
- Bcl2 (PMID 20101602)
- Mt1 (PMID 12514265)
- Nfe2l2 (PMID 21078376)
- Slc30a1 (PMID 18936201)
- Slc30a2 (PMID 20133611)
- Slc39a5 (PMID 18020946)

The compound binds to protein:
- Mt1, Mt2 (PMID 16987576)
- Aco2 (PMID 15913554)
- Keap1 (PMID 15865434)
- Mtf1 (PMID 10734081)
- Tia1 (PMID 29298433)

The compound results in decreased expression of protein:
- Bglap, Dspp, Nfic (PMID 22228435)
- Ifng, Il4 (PMID 14624943)
- Slc39a4 (PMID 17202136)

The compound results in increased phosphorylation of protein:
- Insr, Irs1 (PMID 15516700)
- Egfr (PMID 11983694)
- Ksr1 (PMID 14685271)
- Smad1 (PMID 22228435)

The compound affects the localization of protein:
- Mtf1 (PMID 15142038)
- Notch1 (PMID 17513037)
- Slc39a4 (PMID 14709598)
- Slc39a5 (PMID 18020946)

The compound affects the expression of mRNA:
- Slc39a1, Slc39a14, Slc39a3 (PMID 17085522)
- Slc39a4 (PMID 16682017)

The compound deficiency results in decreased phosphorylation of protein:
- Mapk1, Mapk3, Ntrk2 (PMID 20101602)

The compound deficiency affects the localization of protein:
- Nfic (PMID 22228435)
- Slc39a4 (PMID 12801924)
- Slc39a5 (PMID 15358787)

The compound deficiency results in decreased activity of protein:
- Aco1 (PMID 18073202)
- Mmp2 (PMID 25088245)

The compound results in decreased activity of protein:
- Eif2ak1 (PMID 17689536)
- Notch1 (PMID 17513037)

The compound results in increased stability of mRNA:
- Fos, Zfp36 (PMID 7860645)

The compound results in increased activity of protein:
- Glra1 (PMID 17114051)
- Mtf1 (PMID 10605938)

The compound deficiency results in decreased expression of:
- Slc30a1, Slc30a2 (PMID 19492079)

The compound affects the folding of protein polymorphism:
- Atxn3 (PMID 17300980)

The compound affects the expression of protein:
- Crp (PMID 17018878)

The compound results in decreased secretion of protein:
- Gcg (PMID 18250168)

The compound results in increased secretion of protein:
- Plat (PMID 21615740)

The compound results in increased expression of:
- Slc30a1 (PMID 19288494)

The compound deficiency results in increased phosphorylation of protein:
- Src (PMID 20101602)

Interactions in context:
- [Methionine co-treated with Choline co-treated with Folic Acid co-treated with Betaine co-treated with Vitamin B 12 co-treated with the compound co-treated with Phenobarbital] results in increased expression of ABCC4 mRNA (PMID 33549593)
- [the compound deficiency co-treated with Ethanol] results in decreased expression of ACACA mRNA (PMID 24155903)
- [Methionine co-treated with Choline co-treated with Folic Acid co-treated with Betaine co-treated with Vitamin B 12 co-treated with the compound] results in decreased expression of ACACB mRNA (PMID 33549593)
- [Ethanol co-treated with the compound] results in increased expression of ACADL mRNA (PMID 19637192)
- [the compound deficiency co-treated with Ethanol] affects the expression of ACOX1 mRNA (PMID 24155903)
- [the compound deficiency co-treated with Ethanol] results in increased expression of ACSL1 mRNA (PMID 24155903)
- [zinc chloride results in increased abundance of the compound] which results in increased expression of ACTB mRNA (PMID 31588059)
- [the compound co-treated with Nickel co-treated with Cobalt] affects the reaction [Dietary Fats affects the expression of ADGRE1 mRNA] (PMID 23503329)
- [Methionine co-treated with Choline co-treated with Folic Acid co-treated with Betaine co-treated with Vitamin B 12 co-treated with the compound co-treated with Phenobarbital] results in increased expression of ADGRG2 mRNA (PMID 33549593)
- [the compound co-treated with Ethanol] results in increased expression of ADH1 mRNA (PMID 19637192)
- the compound inhibits the reaction [Ethanol results in decreased expression of ADH4 mRNA] (PMID 19637192)
- [the compound co-treated with Ethanol] results in increased expression of ADH5 mRNA (PMID 19637192)
- PTGS2 gene mutant form promotes the reaction [the compound deficiency results in increased expression of AGER protein] (PMID 20857495)
- the compound inhibits the reaction [PTGS2 gene mutant form promotes the reaction [the compound deficiency results in increased expression of AGER protein]] (PMID 20857495)
- [Methionine co-treated with Choline co-treated with Folic Acid co-treated with Betaine co-treated with Vitamin B 12 co-treated with the compound co-treated with Phenobarbital] results in increased expression of AKR1B7 mRNA (PMID 33549593)
- [the compound Oxide results in increased abundance of the compound] which results in increased phosphorylation of AKT1 protein (PMID 28115650)
- [the compound co-treated with Ethanol] results in increased expression of ALDH2 mRNA (PMID 19637192)
- [the compound binds to calcium silicate] which results in increased expression of ALPL mRNA (PMID 23483914)
- [Ethanol co-treated with the compound] results in increased expression of APOB mRNA (PMID 19637192)
- [the compound deficiency co-treated with Ethanol] affects the expression of APOB mRNA (PMID 24155903)
- [APP protein co-treated with the compound] results in increased degradation of GPC1 protein modified form (PMID 15677459)
- [[cupric chloride results in increased abundance of Copper] co-treated with [zinc chloride results in increased abundance of the compound]] results in increased phosphorylation of ATF2 protein (PMID 30768131)
- pyrazolanthrone inhibits the reaction [[[cupric chloride results in increased abundance of Copper] co-treated with [zinc chloride results in increased abundance of the compound]] results in increased phosphorylation of ATF2 protein] (PMID 30768131)
- ATP7B gene mutant form results in increased abundance of the compound (PMID 11803042)
- the compound promotes the reaction [ATXN3 protein polymorphism binds to ATXN3 protein polymorphism] (PMID 17300980)
- 4-aminobenzoyl-glycyl-prolyl-leucyl-alanine hydroxamic acid inhibits the reaction [the compound results in increased expression of BDNF mRNA] (PMID 21615740)
- 4-aminobenzoyl-glycyl-prolyl-leucyl-alanine hydroxamic acid inhibits the reaction [the compound results in increased expression of BDNF protein] (PMID 21615740)
- 4-aminophenylmercuriacetate inhibits the reaction [the compound results in increased expression of BDNF mRNA] (PMID 21615740)
- 4-aminophenylmercuriacetate inhibits the reaction [the compound results in increased expression of BDNF protein] (PMID 21615740)
- BDNF protein affects the reaction [the compound results in increased expression of PLAT mRNA] (PMID 21615740)
- BDNF protein affects the reaction [the compound results in increased expression of PLAT protein] (PMID 21615740)
- BDNF protein affects the reaction [the compound results in increased expression of PLG mRNA] (PMID 21615740)
- BDNF protein affects the reaction [the compound results in increased expression of PLG protein] (PMID 21615740)
- the compound results in increased expression of and results in increased secretion of BDNF protein (PMID 21615740)
- Cycloheximide inhibits the reaction [[Genistein co-treated with the compound] results in increased expression of BGLAP mRNA] (PMID 17203194)
- [Genistein co-treated with the compound] results in increased expression of BGLAP mRNA (PMID 17203194)
- [the compound Acetate results in increased abundance of the compound] inhibits the reaction [[lead acetate results in increased abundance of Lead] which results in decreased expression of BSG protein] (PMID 34508822)
- [Ditiocarb co-treated with the compound] results in decreased expression of CASP1 protein (PMID 25929180)
- [Rutin binds to the compound] which results in increased expression of CASP3 mRNA (PMID 26091902)
- the compound deficiency results in increased expression of and results in increased cleavage of CASP3 protein (PMID 20101602)
- the compound inhibits the reaction [Ethanol results in increased expression of CASP3 mRNA] (PMID 27033740)
- [Rutin binds to the compound] which results in increased expression of CASP8 mRNA (PMID 26091902)
- [Ascorbic Acid co-treated with CAT protein] inhibits the reaction [the compound deficiency results in increased expression of IREB2 protein] (PMID 18073202)
- [Ascorbic Acid co-treated with CAT protein] inhibits the reaction [the compound deficiency results in increased expression of TFRC protein] (PMID 18073202)
- the compound deficiency promotes the reaction [Dietary Fats results in decreased expression of CAT mRNA] (PMID 27370414)
- the compound inhibits the reaction [Dietary Fats results in decreased expression of CAT mRNA] (PMID 27370414)
- the compound inhibits the reaction [Ethanol results in decreased activity of CAT protein] (PMID 19637192)
- TNF protein inhibits the reaction [[the compound co-treated with Nickel co-treated with Cobalt co-treated with 1-Methyl-3-isobutylxanthine co-treated with Dexamethasone co-treated with INS1 protein] results in increased expression of CCL17 mRNA] (PMID 23503329)
- [the compound co-treated with Nickel co-treated with Cobalt co-treated with 1-Methyl-3-isobutylxanthine co-treated with Dexamethasone co-treated with INS1 protein] results in increased expression of CCL17 mRNA (PMID 23503329)
- TNF protein inhibits the reaction [[the compound co-treated with Nickel co-treated with Cobalt co-treated with 1-Methyl-3-isobutylxanthine co-treated with Dexamethasone co-treated with INS1 protein] results in increased expression of CCL19 mRNA] (PMID 23503329)
- [the compound co-treated with Nickel co-treated with Cobalt co-treated with 1-Methyl-3-isobutylxanthine co-treated with Dexamethasone co-treated with INS1 protein] results in increased expression of CCL19 mRNA (PMID 23503329)
- TNF protein promotes the reaction [[the compound co-treated with Nickel co-treated with Cobalt co-treated with 1-Methyl-3-isobutylxanthine co-treated with Dexamethasone co-treated with INS1 protein] results in decreased expression of CCL2 mRNA] (PMID 23503329)
- [the compound co-treated with Nickel co-treated with Cobalt] affects the reaction [Dietary Fats affects the expression of CCL2 mRNA] (PMID 23503329)
- [the compound co-treated with Nickel co-treated with Cobalt co-treated with 1-Methyl-3-isobutylxanthine co-treated with Dexamethasone co-treated with INS1 protein] results in decreased expression of CCL2 mRNA (PMID 23503329)
- TNF protein promotes the reaction [[the compound co-treated with Nickel co-treated with Cobalt co-treated with 1-Methyl-3-isobutylxanthine co-treated with Dexamethasone co-treated with INS1 protein] results in decreased expression of CCL20 mRNA] (PMID 23503329)
- [the compound co-treated with Nickel co-treated with Cobalt co-treated with 1-Methyl-3-isobutylxanthine co-treated with Dexamethasone co-treated with INS1 protein] results in decreased expression of CCL20 mRNA (PMID 23503329)
- [the compound co-treated with Nickel co-treated with Cobalt co-treated with 1-Methyl-3-isobutylxanthine co-treated with Dexamethasone co-treated with INS1 protein] results in increased expression of CCL24 mRNA (PMID 23503329)
- [the compound co-treated with Nickel co-treated with Cobalt co-treated with 1-Methyl-3-isobutylxanthine co-treated with Dexamethasone co-treated with INS1 protein] results in increased expression of CCL25 mRNA (PMID 23503329)
- [the compound co-treated with Nickel co-treated with Cobalt co-treated with 1-Methyl-3-isobutylxanthine co-treated with Dexamethasone co-treated with INS1 protein] results in increased expression of CCL27 mRNA (PMID 23503329)
- [the compound deficiency co-treated with Ethanol] results in increased expression of CCL3 mRNA (PMID 24155903)
- [the compound co-treated with Nickel co-treated with Cobalt co-treated with 1-Methyl-3-isobutylxanthine co-treated with Dexamethasone co-treated with INS1 protein] results in decreased expression of CCL5 mRNA (PMID 23503329)
- TNF protein promotes the reaction [[the compound co-treated with Nickel co-treated with Cobalt co-treated with 1-Methyl-3-isobutylxanthine co-treated with Dexamethasone co-treated with INS1 protein] results in decreased expression of CCL7 mRNA] (PMID 23503329)
- [the compound co-treated with Nickel co-treated with Cobalt co-treated with 1-Methyl-3-isobutylxanthine co-treated with Dexamethasone co-treated with INS1 protein] results in decreased expression of CCL7 mRNA (PMID 23503329)
- TNF protein promotes the reaction [[the compound co-treated with Nickel co-treated with Cobalt co-treated with 1-Methyl-3-isobutylxanthine co-treated with Dexamethasone co-treated with INS1 protein] results in decreased expression of CCL8 mRNA] (PMID 23503329)
- [the compound co-treated with Nickel co-treated with Cobalt co-treated with 1-Methyl-3-isobutylxanthine co-treated with Dexamethasone co-treated with INS1 protein] results in decreased expression of CCL8 mRNA (PMID 23503329)
- TNF protein promotes the reaction [[the compound co-treated with Nickel co-treated with Cobalt co-treated with 1-Methyl-3-isobutylxanthine co-treated with Dexamethasone co-treated with INS1 protein] results in decreased expression of CCL9 mRNA] (PMID 23503329)
- [the compound co-treated with Nickel co-treated with Cobalt co-treated with 1-Methyl-3-isobutylxanthine co-treated with Dexamethasone co-treated with INS1 protein] results in decreased expression of CCL9 mRNA (PMID 23503329)
- the compound inhibits the reaction [Dietary Fats results in increased expression of CCN2 protein] (PMID 27370414)
- PTGS2 gene mutant form promotes the reaction [the compound deficiency results in increased expression of CCND1 protein] (PMID 20857495)
- [Rutin binds to the compound] which results in decreased expression of CCND1 mRNA (PMID 26091902)
- the compound inhibits the reaction [PTGS2 gene mutant form promotes the reaction [the compound deficiency results in increased expression of CCND1 protein]] (PMID 20857495)
- [the compound deficiency co-treated with Ethanol] results in increased expression of CD36 mRNA (PMID 24155903)
- [Methionine co-treated with Choline co-treated with Folic Acid co-treated with Betaine co-treated with Vitamin B 12 co-treated with the compound co-treated with Phenobarbital] results in increased expression of CDK1 mRNA (PMID 33549593)
- [Methionine co-treated with Choline co-treated with Folic Acid co-treated with Betaine co-treated with Vitamin B 12 co-treated with the compound co-treated with Phenobarbital] results in increased expression of CES2C mRNA (PMID 33549593)
- [the compound co-treated with Nickel co-treated with Cobalt co-treated with 1-Methyl-3-isobutylxanthine co-treated with Dexamethasone co-treated with INS1 protein] results in increased expression of CKLF mRNA (PMID 23503329)
- [Methionine co-treated with Choline co-treated with Folic Acid co-treated with Betaine co-treated with Vitamin B 12 co-treated with the compound co-treated with Phenobarbital] results in increased expression of CLCF1 mRNA (PMID 33549593)
- CLN6 gene mutant form results in increased abundance of the compound (PMID 23789114)
- Nimodipine inhibits the reaction [the compound results in increased expression of CLU protein] (PMID 19288494)
- SLC30A1 inhibits the reaction [the compound results in increased expression of and results in increased secretion of CLU protein] (PMID 19288494)
- U 0126 inhibits the reaction [the compound results in increased expression of CLU protein] (PMID 19288494)
- Wortmannin inhibits the reaction [the compound results in increased expression of CLU protein] (PMID 19288494)
- the compound results in increased expression of and results in increased secretion of CLU protein (PMID 19288494)
- Cycloheximide inhibits the reaction [[Genistein co-treated with the compound] results in increased expression of COL1A1 mRNA] (PMID 17203194)
- [Genistein co-treated with the compound] results in increased expression of COL1A1 mRNA (PMID 17203194)
- [the compound binds to calcium silicate] which results in increased expression of COL1A1 mRNA (PMID 23483914)
- [the compound deficiency co-treated with Ethanol] affects the expression of CPT1A mRNA (PMID 24155903)
- the compound promotes the reaction [MTF1 protein binds to EP300 protein binds to CREBBP protein] (PMID 18458062)
- Cycloheximide inhibits the reaction [the compound results in increased expression of CSF1 mRNA] (PMID 12112025)
- MT1 protein affects the reaction [the compound results in increased expression of CSF1 mRNA] (PMID 12112025)
- TNF protein promotes the reaction [[the compound co-treated with Nickel co-treated with Cobalt co-treated with 1-Methyl-3-isobutylxanthine co-treated with Dexamethasone co-treated with INS1 protein] results in decreased expression of CX3CL1 mRNA] (PMID 23503329)
- [the compound co-treated with Nickel co-treated with Cobalt co-treated with 1-Methyl-3-isobutylxanthine co-treated with Dexamethasone co-treated with INS1 protein] results in decreased expression of CX3CL1 mRNA (PMID 23503329)
- TNF protein inhibits the reaction [[the compound co-treated with Nickel co-treated with Cobalt co-treated with 1-Methyl-3-isobutylxanthine co-treated with Dexamethasone co-treated with INS1 protein] results in increased expression of CXCL1 mRNA] (PMID 23503329)
- [the compound co-treated with Nickel co-treated with Cobalt co-treated with 1-Methyl-3-isobutylxanthine co-treated with Dexamethasone co-treated with INS1 protein] results in increased expression of CXCL1 mRNA (PMID 23503329)
- TNF protein inhibits the reaction [[the compound co-treated with Nickel co-treated with Cobalt co-treated with 1-Methyl-3-isobutylxanthine co-treated with Dexamethasone co-treated with INS1 protein] results in increased expression of CXCL10 mRNA] (PMID 23503329)
- [the compound co-treated with Nickel co-treated with Cobalt] affects the reaction [Dietary Fats affects the expression of CXCL10 mRNA] (PMID 23503329)
- [the compound co-treated with Nickel co-treated with Cobalt co-treated with 1-Methyl-3-isobutylxanthine co-treated with Dexamethasone co-treated with INS1 protein] results in increased expression of CXCL10 mRNA (PMID 23503329)
- [the compound deficiency co-treated with Ethanol] results in increased expression of CXCL10 mRNA (PMID 24155903)
- [the compound co-treated with Nickel co-treated with Cobalt co-treated with 1-Methyl-3-isobutylxanthine co-treated with Dexamethasone co-treated with INS1 protein] results in decreased expression of CXCL11 mRNA (PMID 23503329)
- TNF protein inhibits the reaction [[the compound co-treated with Nickel co-treated with Cobalt co-treated with 1-Methyl-3-isobutylxanthine co-treated with Dexamethasone co-treated with INS1 protein] results in increased expression of CXCL12 mRNA] (PMID 23503329)
- [the compound co-treated with Nickel co-treated with Cobalt co-treated with 1-Methyl-3-isobutylxanthine co-treated with Dexamethasone co-treated with INS1 protein] results in increased expression of CXCL12 mRNA (PMID 23503329)
- TNF protein promotes the reaction [[the compound co-treated with Nickel co-treated with Cobalt co-treated with 1-Methyl-3-isobutylxanthine co-treated with Dexamethasone co-treated with INS1 protein] results in decreased expression of CXCL16 mRNA] (PMID 23503329)
- [the compound co-treated with Nickel co-treated with Cobalt co-treated with 1-Methyl-3-isobutylxanthine co-treated with Dexamethasone co-treated with INS1 protein] results in decreased expression of CXCL16 mRNA (PMID 23503329)
- TNF protein promotes the reaction [[the compound co-treated with Nickel co-treated with Cobalt co-treated with 1-Methyl-3-isobutylxanthine co-treated with Dexamethasone co-treated with INS1 protein] results in decreased expression of CXCL2 mRNA] (PMID 23503329)
- [the compound co-treated with Nickel co-treated with Cobalt co-treated with 1-Methyl-3-isobutylxanthine co-treated with Dexamethasone co-treated with INS1 protein] results in decreased expression of CXCL2 mRNA (PMID 23503329)
- TNF protein promotes the reaction [[the compound co-treated with Nickel co-treated with Cobalt co-treated with 1-Methyl-3-isobutylxanthine co-treated with Dexamethasone co-treated with INS1 protein] results in decreased expression of CXCL5 mRNA] (PMID 23503329)
- [the compound co-treated with Nickel co-treated with Cobalt co-treated with 1-Methyl-3-isobutylxanthine co-treated with Dexamethasone co-treated with INS1 protein] results in decreased expression of CXCL5 mRNA (PMID 23503329)
- TNF protein promotes the reaction [[the compound co-treated with Nickel co-treated with Cobalt co-treated with 1-Methyl-3-isobutylxanthine co-treated with Dexamethasone co-treated with INS1 protein] results in decreased expression of CXCL9 mRNA] (PMID 23503329)
- [the compound co-treated with Nickel co-treated with Cobalt co-treated with 1-Methyl-3-isobutylxanthine co-treated with Dexamethasone co-treated with INS1 protein] results in decreased expression of CXCL9 mRNA (PMID 23503329)
- [Methionine co-treated with Choline co-treated with Folic Acid co-treated with Betaine co-treated with Vitamin B 12 co-treated with the compound co-treated with Phenobarbital] results in increased expression of CYP26A1 mRNA (PMID 33549593)
- [Methionine co-treated with Choline co-treated with Folic Acid co-treated with Betaine co-treated with Vitamin B 12 co-treated with the compound co-treated with Phenobarbital] results in increased expression of CYP2B10 mRNA (PMID 33549593)
- [Methionine co-treated with Choline co-treated with Folic Acid co-treated with Betaine co-treated with Vitamin B 12 co-treated with the compound co-treated with Phenobarbital] results in increased expression of CYP2C55 mRNA (PMID 33549593)
- [Methionine co-treated with Choline co-treated with Folic Acid co-treated with Betaine co-treated with Vitamin B 12 co-treated with the compound co-treated with Phenobarbital] results in increased expression of CYP2D9 mRNA (PMID 33549593)
- [Methionine co-treated with Choline co-treated with Folic Acid co-treated with Betaine co-treated with Vitamin B 12 co-treated with the compound] results in increased expression of CYP2D9 mRNA (PMID 33549593)
- [the compound deficiency co-treated with Ethanol] results in increased expression of CYP2E1 protein (PMID 24155903)
- [the compound deficiency co-treated with Ethanol] results in increased expression of CYP4A10 mRNA (PMID 24155903)
- [the compound deficiency promotes the reaction [TRP53 gene mutant form results in increased susceptibility to nitrosobenzylmethylamine]] which results in increased expression of DAD1 mRNA (PMID 12517797)
- [the compound deficiency promotes the reaction [TRP53 gene mutant form results in increased susceptibility to nitrosobenzylmethylamine]] which results in increased expression of DDX6 mRNA (PMID 12517797)
- [Methionine co-treated with Choline co-treated with Folic Acid co-treated with Betaine co-treated with Vitamin B 12 co-treated with the compound] results in decreased expression of DEPP1 mRNA (PMID 33549593)
- [zinc chloride results in increased abundance of the compound] which results in decreased expression of DLL4 mRNA (PMID 31588059)
- [the compound deficiency promotes the reaction [TRP53 gene mutant form results in increased susceptibility to nitrosobenzylmethylamine]] which results in increased expression of DRD2 mRNA (PMID 12517797)
- the compound inhibits the reaction [NFIC protein binds to DSPP promoter] (PMID 22228435)
- [Methionine co-treated with Choline co-treated with Folic Acid co-treated with Betaine co-treated with Vitamin B 12 co-treated with the compound] results in decreased expression of E2F8 mRNA (PMID 33549593)
- EGF protein results in increased import of the compound (PMID 16443356)
- 4-amino-5-(4-methylphenyl)-7-(tert-butyl)pyrazolo(3,4-d)pyrimidine inhibits the reaction [the compound results in increased phosphorylation of EGFR protein] (PMID 11983694)
- [Methionine co-treated with Choline co-treated with Folic Acid co-treated with Betaine co-treated with Vitamin B 12 co-treated with the compound] results in decreased expression of EGFR mRNA (PMID 33549593)
- the compound promotes the reaction [EGFR protein binds to SRC protein] (PMID 11983694)
- 2-(2-amino-3-methoxyphenyl)-4H-1-benzopyran-4-one inhibits the reaction [the compound results in increased expression of EGR1 protein] (PMID 10428039)
- Dizocilpine Maleate inhibits the reaction [the compound results in increased expression of EGR1 protein] (PMID 10428039)
- [Methionine co-treated with Choline co-treated with Folic Acid co-treated with Betaine co-treated with Vitamin B 12 co-treated with the compound] results in decreased expression of EGR1 mRNA (PMID 33549593)
- Nimodipine inhibits the reaction [the compound results in increased expression of EGR1 protein] (PMID 10428039)
- chromium hexavalent ion inhibits the reaction [the compound promotes the reaction [MTF1 protein binds to EP300 protein]] (PMID 18605988)

Compound: Zinc (MeSH D015032)
